SCF(TIR1) ubiquitin ligase complex, variant CUL2-RBX1A-ASK18
Organism: Arabidopsis thaliana
Complex Portal accession: CPX-1574
Also called: CRL1 complex; Cullin-RING Ligase 1 complex; Cullin-RING ubiquitin Ligase 1 complex; Cullin-Really Interesting New Gene E3 Ligase 1; Cullin-RING E3 ubiquitin ligase 1; SCF-TIR1 ubiquitin-ligase complex
Assembly: Heterotetramer

SCF-TIR1 is a member of the SCF (Skp1-Cullin-F-box) E3 ubiquitin ligase family, which catalyse the last step of ubiquitination cascade, promoting transfer of ubiquitin from an E2 enzyme to form a covalent bond with a substrate lysine. It perceives auxin signal and degrades Aux/IAA transcription repressors.

Properties: CUL2 is elongated and functions as a scaffold in the complex. ASK18 binds to the N-terminal region of CUL2 and acts as an adapter recruiting the F-box protein TIR1 which binds to indole-3-acetic acid (IAA) and the substrate, Aux/IAA transcription repressors. RBX1A binds to the C-terminal cullin-homology domain of CUL2 and recruits E2 enzyme. The leucine-rich repeat domain of TIR1 contains an inositol hexakisphosphate co-factor and recognizes auxin and the Aux/IAA polypeptide substrate through a single surface pocket. Anchored to the base of the TIR1 pocket, auxin binds to a partially promiscuous site. Docked on top of auxin, the Aux/IAA substrate peptide occupies the rest of the TIR1 pocket and completely encloses the hormone-binding site. By filling in a hydrophobic cavity at the protein interface, auxin enhances the TIR1-substrate interactions by acting as a molecular glue.

Gene Ontology: response to auxin (GO:0009733); SCF ubiquitin ligase complex (GO:0019005); auxin-activated signaling pathway (GO:0009734)

Components:
1. myo-inositol hexakisphosphate (CHEBI:17401), 1 copy
2. zinc(2+) (CHEBI:29105), 3 copies
3. TIR1 (Protein TRANSPORT INHIBITOR RESPONSE 1, UniProt Q570C0), 1 copy
4. RBX1A (RING-box protein 1a, UniProt Q940X7), 1 copy
5. CUL2 (Cullin-2, UniProt Q9SRZ0), 1 copy
6. ASK18 (SKP1-like protein 18, UniProt Q9SY65), 1 copy

Ligands: indole-3-acetic acid (IAA) (CHEBI:16411)
EC: 2.3.2.27
Evidence: biological system reconstruction evidence based on inference from background scientific knowledge used in manual assertion (ECO:0005547)
References: PMID 17410169, PMID 21554755